Allose/Exchange in Faecalibacterium prausnitzii
Subsystem of OptFlux repository model iFap484, a genome-scale metabolic model of Faecalibacterium prausnitzii. It holds 1 reaction.

reaction | equation | compartment | EC | gene rule | PMID
ALLtex: Allose transport via diffusion (extracellular to periplasm) | D-Allose_C6H12O6 [boundary] ⇌ D-Allose_C6H12O6 [extraorganism] | several | - | - | -